PEA2 (SGD:S000000951)
Organism: Saccharomyces cerevisiae S288C
Type: Gene Ontology causal activity model

Annotated activities:
- PEA2 acts in regulation of protein localization (input BNI1) [PMID 11740491]
- PEA2 acts in pseudohyphal growth [PMID 9055077]
- PEA2 acts in regulation of actin cytoskeleton organization (part of cellular response to acidic pH) [PMID 19633059]
- PEA2 acts in budding cell apical bud growth [PMID 10866679]
- PEA2 acts in bipolar cellular bud site selection [PMID 8909546]
- PEA2 acts in regulation of actin cytoskeleton organization (part of cellular hyperosmotic response) [PMID 17237521]
- PEA2 acts in regulation of protein localization (input KAR9) [PMID 10085294]
- PEA2 acts in regulation of protein localization (input SPA2) [PMID 8909546]
- PEA2 acts in establishment of cell polarity (part of cell morphogenesis involved in conjugation with cellular fusion) [PMID 8013906]
- PEA2 acts in filamentous growth [PMID 15645503]
Other statements:
- PEA2 (located in cellular bud neck (existence overlaps mitotic M phase)) [PMID 8909546]
- PEA2 (located in cellular bud tip) [PMID 8909546]
- PEA2 (located in cellular bud) [PMID 8909546]
- PEA2 (located in incipient cellular bud site (existence overlaps mitotic G1 phase)) [PMID 8909546]
- PEA2 (located in mating projection tip (existence overlaps response to pheromone triggering conjugation with cellular fusion)) [PMID 8909546]
- PEA2 (located in mating projection tip) [PMID 19053807]
- PEA2 (part of polarisome) [PMID 9632790]